# FOXK2
Type: protein
Organism: Homo sapiens
Identifier: Q01167
Protein name: Forkhead box protein K2

Curated causal relations that act on it:
- CDK1 (Cyclin-dependent kinase 1) up-regulates FOXK2 by phosphorylation at Ser373 (SSRSAPAsPNHAGVL), Ser428 (FAQSAPGsPLSSQPV).
  Evidence (PMID 20810654; Homo sapiens): We have mapped two cdk phosphorylation sites, serines 368 and 423, which play a role in defining foxk2 function through regulating its stability and its activity as a transcriptional repressor protein. These two cdk sites appear vital for foxk2 function because expression of a mutant lacking these sites cannot be tolerated and causes apoptosis.
- CDK2 (Cyclin-dependent kinase 2) up-regulates FOXK2 by phosphorylation at Ser373 (SSRSAPAsPNHAGVL), Ser428 (FAQSAPGsPLSSQPV).
  Evidence (PMID 20810654; Homo sapiens): We have mapped two cdk phosphorylation sites, serines 368 and 423, which play a role in defining foxk2 function through regulating its stability and its activity as a transcriptional repressor protein. These two cdk sites appear vital for foxk2 function because expression of a mutant lacking these sites cannot be tolerated and causes apoptosis.
- SOX8 (Transcription factor SOX-8) increases the expression of FOXK2 by transcriptional regulation.
  Evidence (PMID 32550913; Homo sapiens, immature ovarian follicle): We showed for the first time that Aurora-A interacts directly with SOX8 and phosphorylates the protein at Ser327 to further regulate the SOX8/FOXK1 axis, which modulates cell senescence and glycolysis, ultimately leading to cisplatin resistance.. Our results showed that SOX8 targets FOXK1, thereby regulating its transcription, which has significant impacts on senescence, glycolysis and chemoresistance in ovarian cancer.